# Pirmagrel (USAN/INN)
KEGG drug D05502
Also called: CGS 13080

[Properties]
  Formula: C13H16N2O2
  Exact mass: 232.1212
  Mol weight: 232.28

[Efficacy]
  Platelet aggregation inhibitor, Thromboxane A2 (TXA2) synthase inhibitor

[Targets]
  TBXAS1 (CYP5A1)

[Pathways of the targets]
  Arachidonic acid metabolism (hsa00590)
  Platelet activation (hsa04611)

[Class]
  Blood modifier agent
  DG01950  Antithrombotic agent
  DG01712  Antiplatelet agent
  DG01516  Thromboxane A2 synthase inhibitor

[Classification]
  Drug groups > Blood modifier agent > DG01950  Antithrombotic agent > DG01712  Antiplatelet agent > DG01516  Thromboxane A2 synthase inhibitor
  Target-based classification of drugs > Enzymes > Isomerases (EC5) > Thromboxane-A synthase > TBXAS1 (CYP5A1)

[Cross-references]
  CAS: 85691-74-3
  PubChem: 47207171
  LigandBox: D05502
  NIKKAJI: J22.080I
